# C2b-C2c:*-X:C2y+C6a-C2b+C6a; C2y-C2b:O7x-*:C2b+C2x-C2c+C2b; O7x-O6a:C2y-*:C7x-C6a
KEGG reaction class RC01358 (atom-type changes at the reaction centre, the different atoms and the matched atoms)

Substrate-product pairs:
2-Chloro-cis,cis-muconate / trans-4-Carboxymethylenebut-2-en-4-olide
trans-2-Chloro-4-carboxymethylenebut-2-en-1,4-olide / 2,5-Dichloro-cis,cis-muconate

Reactions:
2-Chloro-cis,cis-muconate <=> trans-4-Carboxymethylenebut-2-en-4-olide + Hydrochloric acid (R06840)
trans-2-Chloro-4-carboxymethylenebut-2-en-1,4-olide + Hydrochloric acid <=> 2,5-Dichloro-cis,cis-muconate (R05392)
